Mir155 (MGI:MGI:2676840)
Organism: Mus musculus
Type: Gene Ontology causal activity model

Annotated activities:
- Mir155 acts causally upstream of or within cellular response to amino acid stimulus [PMID 20548288]
- Mir155 acts causally upstream of or within positive regulation of type II interferon production [PMID 22517757]
- Mir155 acts causally upstream of or within miRNA-mediated post-transcriptional gene silencing (input Cebpb) [PMID 20548288]
- Mir155 acts causally upstream of or within cellular response to dexamethasone stimulus [PMID 24391219]
- Mir155 acts causally upstream of or within cellular response to granulocyte macrophage colony-stimulating factor stimulus [PMID 24391219]
- Mir155 acts causally upstream of or within positive regulation of cell growth [PMID 24391219]
- Mir155 acts causally upstream of or within miRNA-mediated post-transcriptional gene silencing (input Socs1) [PMID 20548288]
- Mir155 acts causally upstream of or within cellular response to interleukin-6 [PMID 24391219]
- Mir155 acts causally upstream of or within cellular response to lipopolysaccharide [PMID 21247879]
- Mir155 acts causally upstream of or within inflammatory response to antigenic stimulus [PMID 22517757]
- Mir155 acts causally upstream of or within response to oxygen levels [PMID 18723672]
- Mir155 acts causally upstream of or within cellular response to transforming growth factor beta stimulus [PMID 24391219]
- Mir155 acts causally upstream of or within negative regulation of gene expression [PMID 22517757]
- Mir155 acts causally upstream of or within hematopoietic stem cell differentiation (occurs in bone marrow) [PMID 20660734]